Pathway: phospholipid metabolism
Organism: Yersinia enterocolitica serotype O:8 / biotype 1B (strain NCTC 13174 / 8081)

Class: Lipid metabolism

Member: Phosphate acyltransferase, gene plsX (YE1632), UniProt A1JN63, EC 2.3.1.274
  a fatty acyl-[ACP] + phosphate = an acyl phosphate + holo-[ACP] [RHEA:42292]
  Location: Cytoplasm
  Evidence for the pathway: by sequence model
Member: Glycerol-3-phosphate acyltransferase, gene plsY (YE3680), UniProt A1JQW7, EC 2.3.1.275
  an acyl phosphate + sn-glycerol 3-phosphate = a 1-acyl-sn-glycero-3-phosphate + phosphate [RHEA:34075]
  Location: Cell inner membrane; Multi-pass membrane protein
  Evidence for the pathway: by sequence model
